MNXR168884: reaction in the MetaNetX namespace

Reaction: 2 Fe(II)-[cytochrome b5] (MNXM1090125) + 4alpha-methylzymosterol (MNXM1104216) + O2 (MNXM735438) = 2 Fe(III)-[cytochrome b5] (MNXM1090126) + 4alpha-hydroxymethylzymosterol (MNXM741158) + H2O (WATER)
Not balanced or not checked.
Compounds:
- Fe(II)-[cytochrome b5] (MNXM1090125; rheaG:10438)
- 4alpha-methylzymosterol (MNXM1104216; chebi:1949), C28H46O, charge 0, SMILES CC(C)=CCC[C@@H](C)[C@H]1CC[C@H]2C3=C(CC[C@]12C)[C@@]1(C)CC[C@H](O)[C@@H](C)[C@@H]1CC3
- O2 (MNXM735438; chebi:15379), O2, charge 0, SMILES O=O
- Fe(III)-[cytochrome b5] (MNXM1090126; rheaG:10439)
- 4alpha-hydroxymethylzymosterol (MNXM741158; chebi:146130), C28H46O2, charge 0, SMILES CC(C)=CCC[C@@H](C)[C@H]1CC[C@H]2C3=C(CC[C@]12C)[C@@]1(C)CC[C@H](O)[C@@H](CO)[C@@H]1CC3
- H2O (WATER; mnx:WATER), H2O, charge 0, SMILES [H]O[H]

The same reaction in each source database:
- Rhea 46472: 4alpha-methylzymosterol + 2 Fe(II)-[cytochrome b5] + O2 + 2 H(+) = 4alpha-hydroxymethylzymosterol + 2 Fe(III)-[cytochrome b5] + H2O
